Organism: Homo sapiens
Source: DisGeNet, disease

Members (40):
BCL2, BCL2L1, BIRC3, BNIP3, BRAF, BTG1, CBX7, CCL2, CCND1, CD86, CDKN2A, CDKN2C, CRBN, CSF2, CSF3, EPHX1, FGFR3, GSTT1, HLA-A, HSPB1, IFNA2, IL6, IRF4, KDM6A, KRAS, LIG4, MCL1, MUC1, MYC, NQO1, NRAS, NUAK1, PARP1, PRAME, PSORS1C2, PTHLH, SOD2, SPARC, TNFRSF13B, ULK4

Category: Multiple Myeloma